EC 2.6.1.36: L-lysine 6-transaminase

Other names: L-lysine aminotransferase; L-lysine transaminase; lysine epsilon-aminotransferase
Class: Transferases (EC 2.-.-.-) > Transferring nitrogenous groups (EC 2.6.-.-) > Transaminases (EC 2.6.1.-)
Reaction catalysed:
- L-lysine + 2-oxoglutarate = (S)-2-amino-6-oxohexanoate + L-glutamate
Rhea reactions: L-lysine + 2-oxoglutarate = (S)-2-amino-6-oxohexanoate + L-glutamate (RHEA:21200)
Comments:
- The product, (S)-2-amino-6-oxohexanoate, is converted into the intramolecularly dehydrated form, 1-piperideine 6-carboxylate.
Cofactors recorded on its proteins: pyridoxal 5'-phosphate (6)
Pathways recorded on its proteins:
- Antibiotic biosynthesis; cephamycin C biosynthesis (2)
- Amino-acid biosynthesis; L-proline biosynthesis; L-glutamate 5-semialdehyde from L-ornithine (1)

Swiss-Prot proteins (6 in 6 organisms):
- Amycolatopsis lactamdurans (Nocardia lactamdurans): lat (Q05174)
- Mycobacterium bovis (strain ATCC BAA-935 / AF2122/97): lat (P63510)
- Mycobacterium tuberculosis (strain ATCC 25618 / H37Rv): lat (P9WQ77)
- Mycobacterium tuberculosis (strain CDC 1551 / Oshkosh): lat (P9WQ76)
- Streptomyces clavuligerus: lat (Q01767)
- Thermococcus kodakarensis (strain ATCC BAA-918 / JCM 12380 / KOD1) (Pyrococcus kodakaraensis (strain KOD1)): TK2101 (Q5JEW1)
